FNDC3B (Homo sapiens): relations recorded in Comparative Toxicogenomics Database
Pathway Commons computed the links between genes from records about chemicals. Many just mean that two genes share a chemical or a treatment in the cited papers.

FNDC3B has its expression controlled by INS [PMID 28628672]; TGFB1 [PMID 30165855].
FNDC3B is affected by (-)-epigallocatechin 3-gallate [PMID 22079256]; 17beta-estradiol [PMID 19619570, 30165855, 31614463]; 2,3,7,8-tetrachlorodibenzodioxine [PMID 19465110, 19619570]; 3-isobutyl-1-methyl-7H-xanthine [PMID 28628672]; 5-fluorouracil [PMID 16510598]; Arsenic [PMID 25304211]; CGP 52608 [PMID 28238834]; FR900359 [PMID 37730182]; Resveratrol [PMID 26667767]; aflatoxin B1 [PMID 28458013]; all-trans-retinoic acid [PMID 23724009, 33167477]; aristolochic acid A [PMID 33212167]; benzo[a]pyrene [PMID 19770486, 20064835, 20106945, 21632981, 26238291, 27901495 and 1 more]; benzo[a]pyrene diol epoxide I [PMID 19150397]; benzo[e]pyrene [PMID 30157460]; bisphenol A [PMID 28628672]; bisphenol F [PMID 31601247]; caffeine [PMID 35688186]; carbamazepine [PMID 25979313]; chloropicrin [PMID 26352163]; cisplatin [PMID 19561079]; cobalt dichloride [PMID 19320972]; coumestrol [PMID 19167446]; cyclosporin A [PMID 20106945, 25562108]; dexamethasone [PMID 28628672].
FNDC3B is affected by dicrotophos [PMID 28302478]; doxorubicin [PMID 29803840]; entinostat [PMID 27188386]; fulvestrant [PMID 31601247]; indometacin [PMID 28628672]; ivermectin [PMID 32959892]; leflunomide [PMID 28988120]; lipopolysaccharide [PMID 26667767]; methapyrilene [PMID 30157460]; methylmercury chloride [PMID 28001369]; nickel atom [PMID 24768652, 25583101]; ochratoxin A [PMID 30559759]; paracetamol [PMID 21420995]; potassium chromate [PMID 22079256]; propanal [PMID 26079696]; quercetin [PMID 21632981]; ribonucleotide; thapsigargin [PMID 22378314]; tunicamycin [PMID 22378314]; valproic acid [PMID 17292431, 17963808, 19101580, 23179753, 25979313, 27188386 and 1 more]; vorinostat [PMID 27188386].
FNDC3B is in a complex with RORA.